MNXR201177: reaction in the MetaNetX namespace

Reaction: diphosphate + 3-methoxybenzaldehyde + NADP(+) + AMP = H(+) + 3-methoxybenzoate + ATP + NADPH
Mass and charge balanced.
Compounds:
- diphosphate (MNXM11; chebi:33019), HO7P2, charge -3, SMILES [H]OP(=O)([O-])OP(=O)([O-])[O-]
- 3-methoxybenzaldehyde (MNXM36601; chebi:136805), C8H8O2, charge 0, SMILES COC1=CC(C=O)=CC=C1
- NADP(+) (MNXM5; chebi:58349), C21H25N7O17P3, charge -3, SMILES NC(=O)C1=CC=C[N+]([C@@H]2O[C@H](COP(=O)([O-])OP(=O)([O-])OC[C@H]3O[C@@H](N4C=NC5=C4N=CN=C5N)[C@H](OP(=O)([O-])[O-])[C@@H]3O)[C@@H](O)[C@H]2O)=C1
- AMP (MNXM728294; chebi:456215), C10H12N5O7P, charge -2, SMILES NC1=NC=NC2=C1N=CN2[C@@H]1O[C@H](COP(=O)([O-])[O-])[C@@H](O)[C@H]1O
- H(+) (MNXM1; mnx:PROTON), H, charge 1, SMILES [H+]
- 3-methoxybenzoate (MNXM36603; chebi:180538), C8H7O3, charge -1, SMILES COC1=CC(C(=O)[O-])=CC=C1
- ATP (MNXM3; chebi:30616), C10H12N5O13P3, charge -4, SMILES NC1=NC=NC2=C1N=CN2[C@@H]1O[C@H](COP(=O)([O-])OP(=O)([O-])OP(=O)([O-])[O-])[C@@H](O)[C@H]1O
- NADPH (MNXM738702; chebi:57783), C21H26N7O17P3, charge -4, SMILES NC(=O)C1=CN([C@@H]2O[C@H](COP(=O)([O-])OP(=O)([O-])OC[C@H]3O[C@@H](N4C=NC5=C4N=CN=C5N)[C@H](OP(=O)([O-])[O-])[C@@H]3O)[C@@H](O)[C@H]2O)C=CC1

The same reaction in each source database:
- Rhea 68892: 3-methoxybenzoate + NADPH + ATP + H(+) = 3-methoxybenzaldehyde + AMP + diphosphate + NADP(+)
